An excessive immune response of the tumor microenvironment caused by bacterial dysbiosis
The role of dysbiosis in shaping host immunity in endometrial cancer development. Wiktoria Wierzbińska, et al. Front Immunol. 2025;16(NA). PMC12491265, F4

An excessive immune response of the tumor microenvironment caused by bacterial dysbiosis. The figure illustrates the molecular and cellular mechanisms through which bacterial dysbiosis contributes to the progression of endometrial cancer: (A) Detection of bacterial metabolites or PAMPs by TLRs triggers the production of ROS and activates signaling pathways such as NF-κB. These pathways lead to the secretion of pro-inflammatory cytokines (e.g., IL-6, IL-8) and angiogenic mediators. (B) ROS play a dual role as signaling molecules regulating processes of transcription, differentiation, and apoptosis. However, excessive ROS levels cause DNA damage, genomic instability, and mutations, creating a microenvironment conducive to tumor transformation. (C) Production of VEGF promotes angiogenesis, allowing tumor cells to access nutrients and oxygen. The newly formed vessels are structurally abnormal, leading to tissue hypoxia, which further stimulates VEGF production and exacerbates tumor progression. (D) NF-κB activation induces a wide range of pro-inflammatory cytokines (e.g., IL-6, IL-8) and mediators (e.g., TGF-β), which enhance metastasis, tumor cell proliferation, and angiogenesis. (E) Activated uNK cells, stimulated by IL-2 and IL-12, contribute to angiogenesis by increasing VEGF synthesis and releasing angiopoietins. (F) Macrophages, driven by chemokines such as MCP-1 and prostaglandins (e.g., PGE2), intensify inflammatory processes, further destabilizing the tumor microenvironment. (G) IL-6, which secretion is also a result of NF-κB metabolic pathway activation, enhances the proliferation, migration and invasion of endometrial cancer cells. (H) IL-8 overexpression facilitates leukocyte recruitment, including mast cells. These cells release proteolytic enzymes (e.g., trypsin, chymotrypsin), contributing to tissue remodeling and cancer invasion. (I) COX-2, upregulated during chronic inflammation, catalyzes the conversion of arachidonic acid into prostaglandins (e.g., PGE2). These compounds enhance the inflammatory response, inhibit apoptosis, and promote angiogenesis, further supporting tumor development. Created in BioRender. Wierzbińska, W. (2025) https://BioRender.com/9rwu2yc
